CWC23 (SGD:S000003096)
Organism: Saccharomyces cerevisiae S288C
Type: Gene Ontology causal activity model

Annotated activities:
- CWC23 acts in spliceosomal complex disassembly [genetic interaction: PMID 19822657]
- CWC23 has no recorded molecular function [no data found: GO_REF:0000015]
Other statements:
- CWC23 (part of U2-type spliceosomal complex) [direct assay: PMID 11884590]